Pathway: AMP biosynthesis via de novo pathway
Organism: Streptococcus mutans serotype c (strain ATCC 700610 / UA159)

Class: Purine metabolism

Sub-pathway: AMP from IMP
Step 1 of 2: Adenylosuccinate synthetase, gene purA (SMU_268), UniProt Q8DW14, EC 6.3.4.4
  IMP + L-aspartate + GTP = N(6)-(1,2-dicarboxyethyl)-AMP + GDP + phosphate + 2 H(+) [RHEA:15753]
  Cofactors: Mg(2+)
  Location: Cytoplasm
  Function: Plays an important role in the de novo pathway of purine nucleotide biosynthesis. Catalyzes the first committed step in the biosynthesis of AMP from IMP.
  Evidence for the pathway: by sequence model
Step 2 of 2: Adenylosuccinate lyase, gene purB (SMU_59), UniProt P72478, EC 4.3.2.2
  N(6)-(1,2-dicarboxyethyl)-AMP => fumarate + AMP [RHEA:16853]
  (2S)-2-[5-amino-1-(5-phospho-beta-D-ribosyl)imidazole-4-carboxamido]succinate => 5-amino-1-(5-phospho-beta-D-ribosyl)imidazole-4-carboxamide + fumarate [RHEA:23920]
